MNXR106371: 4-imidazolone-5-propanoate:oxygen oxidoreductase

Reaction: 3-(4-oxo-4,5-dihydro-1H-imidazol-5-yl)propanoic acid (MNXM1372141) + O2 (MNXM735438) + H2O (WATER) = H(+) (MNXM1) + hydantoin-5-propanoate (MNXM4617) + H2O2 (MNXM732620)
Mass and charge balanced.
EC numbers: 1.14.13.-; 1.17.3; 1.17.3.-; 1.17.3.2 (xanthine oxidase)

The same reaction in each source database:
- KEGG R00069 (4-imidazolone-5-propanoate:oxygen oxidoreductase): Hydantoin-5-propionate + Hydrogen peroxide <=> 4-Imidazolone-5-propanoate + Oxygen + H2O
- MetaCyc IMIDHYD-RXN: 4-imidazolone-5-propanoate + dioxygen + H2O => hydantoin-5-propanoate + hydrogen peroxide
- ModelSEED rxn14394 (4-imidazolone-5-propanoate:oxygen oxidoreductase; R00069): H2O2 + Hydantoin-propionate = H2O + O2 + 4-Imidazolone-5-propanoate
